A biochemical reaction

Equation
trans,trans-Farnesyl diphosphate + 2 H2O <=> Geosmin + Diphosphate + Acetone

Compounds
- H2O (C00001, H2O)
- Diphosphate (C00013, H4P2O7)
- Acetone (C00207, C3H6O)
- trans,trans-Farnesyl diphosphate (C00448, C15H28O7P2)
- Geosmin (C16286, C12H22O)

Substrate-product pairs
- Acetone / trans,trans-Farnesyl diphosphate (RC02159)
- trans,trans-Farnesyl diphosphate / Geosmin (RC02183)

The reaction described above: (2E,6E)-farnesyl-diphosphate diphosphate-lyase (adding water;acetone-geosmin-forming)
KEGG reaction R08543

Enzymes
- geosmin synthase (EC 4.1.99.16)
- germacradienol synthase (EC 4.2.3.22)

Orthologs
- germacradienol/geosmin synthase (cyc2, K10187)

Comment
- multi-step reaction (see R07647+R09487)
